Park2019 - Cetuximab resistance in colorectal cancer (BioModels MODEL1909300004)

Publication: PMID 30719834

It's an experimental + mathematical paper explaining probable targets for Cetixumab resistance in colorectal cancer.
Publication: Systems analysis identifies potential target genes to overcome cetuximab resistance in colorectal cancer cells. | Park SM, Hwang CY, Cho SH, Lee D, Gong JR, Lee S, Nam S, Cho KH | The FEBS journal , 4/ 2019 , Volume 286 , Issue 7 , pages: 1305-1318 , PubMed ID: 30719834 | Laboratory for Systems Biology and Bio-inspired Engineering, Department of Bio and Brain Engineering, Korea Advanced Institute of Science and Technology (KAIST), Daejeon, Korea. | Cetuximab (CTX), a monoclonal antibody against epidermal growth factor receptor, is being widely used for colorectal cancer (CRC) with wild-type (WT) KRAS. However, its responsiveness is still very limited and WT KRAS is not enough to indicate such responsiveness. Here, by analyzing the gene expression data of CRC patients treated with CTX monotherapy, we have identified DUSP4, ETV5, GNB5, NT5E, and PHLDA1 as potential targets to overcome CTX resistance. We found that knockdown of any of these five genes can increase CTX sensitivity in KRAS WT cells. Interestingly, we further found that GNB5 knockdown can increase CTX sensitivity even for KRAS mutant cells. We unraveled that GNB5 overexpression contributes to CTX resistance by modulating the Akt signaling pathway from experiments and mathematical simulation. Overall, these results indicate that GNB5 might be a promising target for combination therapy with CTX irrespective of KRAS mutation.

Compartments: Cell cytosol (size 1)

Species
- Cetuximab: initial 0
- EGF: initial 1
- EGFRa: initial 0
- EGFRi: initial 1
- GNB5: initial 0.5
- KRASa: initial 0
- KRASi: initial 1
- MEKa: initial 0
- MEKi: initial 1
- ERKa: initial 0
- ERKi: initial 1
- PI3Ka: initial 0
- PI3Ki: initial 1
- AKTa: initial 0
- AKTi: initial 1

Reactions
1. EGFR activation: EGFRi => EGFRa
   modifiers: EGF (raises the rate), Cetuximab (lowers the rate)
   rate = Cell_cytosol * function_for_EGFR_activation(k1, EGF, EGFRi, Km1, Cetuximab, Ki1)
2. EGFRa inactivation: EGFRa => EGFRi
   rate = Cell_cytosol * kd1 * EGFRa
3. PI3K activation: PI3Ki => PI3Ka
   modifiers: KRASa (raises the rate), GNB5 (raises the rate), ERKa (lowers the rate)
   rate = Cell_cytosol * function_for_PI3K_activation(k5a, KRASa, k5b, GNB5, PI3Ki, Km5, Ki5, k5c, ERKa)
4. PI3K inactivation: PI3Ka => PI3Ki
   rate = Cell_cytosol * kd5 * PI3Ka
5. AKT activation: AKTi => AKTa
   modifier: PI3Ka (raises the rate)
   rate = Cell_cytosol * function_for_general_activation(k6, PI3Ka, AKTi, Km6)
6. AKT inactivation: AKTa => AKTi
   rate = Cell_cytosol * kd6 * AKTa
7. KRAS activation: KRASi => KRASa
   modifiers: EGFRa (raises the rate), GNB5 (raises the rate)
   rate = Cell_cytosol * function_for_dual_activation(k2a, EGFRa, k2b, GNB5, KRASi, Km2)
8. KRAS inactivation: KRASa => KRASi
   rate = Cell_cytosol * kd2 * KRASa
9. MEK activation: MEKi => MEKa
   modifier: KRASa (raises the rate)
   rate = Cell_cytosol * function_for_general_activation(k3, KRASa, MEKi, Km3)
10. MEK inactivation: MEKa => MEKi
   rate = Cell_cytosol * kd3 * MEKa
11. ERK activation: ERKi => ERKa
   modifier: MEKa (raises the rate)
   rate = Cell_cytosol * function_for_general_activation(k4, MEKa, ERKi, Km4)
12. ERK inactivation: ERKa => ERKi
   rate = Cell_cytosol * kd4 * ERKa

Rules and equations
- Survival = ModelValue_24 * ERKa + ModelValue_25 * AKTa

Functions
- function_for_EGFR_activation(k, Lig, S, Km, D, Ki) = k * Lig * S / Km / (1 + S / Km + D / Ki)
- function_for_general_activation(k, X, S, Km) = k * X * S / (Km + S)
- function_for_PI3K_activation(k, A1, k1, A2, S, Km, Ki, k5c, I) = (k * A1 + k1 * A2) * S / (Km + S) * 1 / (Ki^3 + (k5c * I)^3)
- function_for_dual_activation(k, A1, k1, A2, S, Km) = (k * A1 + k1 * A2) * S / (Km + S)

Parameters
k1 = 1; Km1 = 0.5; Ki1 = 0.1; kd1 = 0.5; k2a = 5; k2b = 2; Km2 = 10; kd2 = 5; k3 = 2; Km3 = 1; kd3 = 0.5; k4 = 1
Km4 = 1; kd4 = 0.5; k5a = 5; k5b = 2; k5c = 10; Km5 = 10; Ki5 = 10; kd5 = 0.5; k6 = 1; Km6 = 5; kd6 = 0.5; wERK = 0.5
wAKT = 0.5; k5d = 1; kd2_mut = 0.5; ModelValue_25 (Initial for wAKT) = 0.5; ModelValue_24 (Initial for wERK) = 0.5

Initial assignments
- ModelValue_25 = wAKT
- ModelValue_24 = wERK